# Wnt signaling
Organism: Caenorhabditis elegans
Source: Armingol 2022

Ligand -> receptor pairs (+ joins subunits):
srp-6 -> F14B4.1 (secreted; Serpin family (Blocks wnt signaling) to Wnt-Receptor; putative based on literature)
srp-2 -> F14B4.1 (secreted; Serpin family (Blocks wnt signaling) to Wnt-Receptor; putative based on literature)
srp-1 -> F14B4.1 (secreted; Serpin family (Blocks wnt signaling) to Wnt-Receptor; putative based on literature)
apl-1 -> F14B4.1 (membrane-bound; Amyloid precursor-like protein to Wnt-Receptor; putative based on data)
lin-44 -> vang-1 (secreted; Wnt to Complex with Frizzled (Antagonistic effect); literature supported)
lin-44 -> mom-5 (secreted; Wnt to Frizzled; literature supported)
lin-44 -> mig-1 (secreted; Wnt to Frizzled; literature supported)
srp-7 -> F14B4.1 (secreted; Serpin family (Blocks wnt signaling) to Wnt-Receptor; putative based on literature)
mom-2 -> vang-1 (secreted; Wnt to Complex with Frizzled (Antagonistic effect); literature supported)
mom-2 -> mom-5 (secreted; Wnt to Frizzled; literature supported)
cwn-1 -> lin-17 (secreted; Wnt to Frizzled; literature supported)
cwn-1 -> vang-1 (secreted; Wnt to Complex with Frizzled (Antagonistic effect); literature supported)
cwn-1 -> mom-5 (secreted; Wnt to Frizzled; literature supported)
cwn-1 -> mig-1 (secreted; Wnt to Frizzled; literature supported)
cwn-1 -> lin-18 (secreted; Wnt to Ryk/Derailed; literature supported)
cwn-2 -> lin-17 (secreted; Wnt to Frizzled; literature supported)
cwn-2 -> mig-1 (secreted; Wnt to Frizzled; literature supported)
cwn-2 -> vang-1 (secreted; Wnt to Complex with Frizzled (Antagonistic effect); literature supported)
cwn-2 -> mom-5 (secreted; Wnt to Frizzled; literature supported)
cwn-2 -> lin-18 (secreted; Wnt to Ryk/Derailed; literature supported)
egl-20 -> lin-17 (secreted; Wnt to Frizzled; literature supported)
egl-20 -> mig-1 (secreted; Wnt to Frizzled; literature supported)
egl-20 -> fmi-1 (secreted; Wnt to Flamingo PCP pathway; literature supported)
egl-20 -> vang-1 (secreted; Wnt to Complex with Frizzled (Antagonistic effect); literature supported)
egl-20 -> mom-5 (secreted; Wnt to Frizzled; literature supported)
egl-20 -> lin-18 (secreted; Wnt to Frizzled; literature supported)
cwn-1 -> cam-1 (secreted; Wnt to Wnt-Receptor (Antagonistic activity); literature supported)
mom-2 -> cam-1 (secreted; Wnt to Wnt-Receptor (Antagonistic activity); literature supported)
cwn-2 -> cam-1 (secreted; Wnt to Wnt-Receptor (Antagonistic activity); literature supported)
lin-44 -> cam-1 (secreted; Wnt to Wnt-Receptor (Antagonistic activity); literature supported)
egl-20 -> cam-1 (secreted; Wnt to Wnt-Receptor (Antagonistic activity); literature supported)
mom-2 -> lin-18 (secreted; Wnt to Ryk/Derailed; literature supported)
sfrp-1 -> lin-18 (secreted; Represses activity of cwn-1 and cwn-2 to Ryk/Derailed; literature supported)
lin-44 -> lin-18 (secreted; Wnt to Ryk/Derailed; literature supported)
cwn-1 -> cfz-2 (secreted; Wnt to Frizzled; literature supported)
mom-2 -> cfz-2 (secreted; Wnt to Frizzled; literature supported)
sfrp-1 -> cfz-2 (secreted; Represses activity of cwn-1 and cwn-2 to Frizzled; literature supported)
cwn-2 -> cfz-2 (secreted; Wnt to Frizzled; literature supported)
lin-44 -> cfz-2 (secreted; Wnt to Frizzled; literature supported)
egl-20 -> cfz-2 (secreted; Wnt to Frizzled; literature supported)
sfrp-1 -> mom-5 (secreted; Represses activity of cwn-1 and cwn-2 to Frizzled; literature supported)
sfrp-1 -> mig-1 (secreted; Represses activity of cwn-1 and cwn-2 to Frizzled; literature supported)
mom-2 -> mig-1 (secreted; Wnt to Frizzled; literature supported)
mom-2 -> lin-17 (secreted; Wnt to Frizzled; literature supported)
lin-44 -> lin-17 (secreted; Wnt to Frizzled; literature supported)

Ligand-side genes: apl-1 (Amyloid-beta-like protein); cwn-1 (Protein Wnt-1); cwn-2 (Protein Wnt-2); egl-20; lin-44 (Abnormal cell lineage protein 44); mom-2 (Protein mom-2); sfrp-1; srp-1; srp-2; srp-6; srp-7
Receptor genes: F14B4.1; cam-1 (Tyrosine-protein kinase receptor cam-1); cfz-2 (Frizzled-2); fmi-1 (Cadherin EGF LAG seven-pass G-type receptor fmi-1); lin-17; lin-18 (Inactive tyrosine-protein kinase RYK); mig-1; mom-5 (Protein mom-5); vang-1